# NADPH oxidase 1
Class: enzyme
Family: NADPH oxidases
Genes: human NOX1; mouse Nox1; rat Nox1

Ligands:
1. GKT136901 (inhibitor, inhibition, selective; pKi 6.8; human; PMID 20942471)
2. GLX351322 (inhibitor, inhibition; pIC50 4.4; human; PMID 26118714)
3. NSC 780521 (inhibitor, inhibition; pIC50 6.0; human; PMID 28709950)
4. compound 7c [PMID: 22041175] (inhibitor, inhibition, selective; pKi 7.0; human; PMID 22041175)
5. setanaxib (inhibitor, inhibition, selective; pKi 6.8; human; PMID 22806357)